SBML model, repository egonw/6ppd_transformations: 6PPD transformations


Species
- O3: symbol species_0; initial 0
- hydroxy-6PPD: symbol species_1; initial 0. CC(C)CC(C)Nc1ccc(Nc2ccccc2)cc1.*O |m:20:8.9.18.19| Markush structure: 6PPD with one hydroxyl group at any of the four CH positions of the central (p-phenylenediamine) ring.
- 6PPD-quinone: symbol species_2; initial 0
- 1O2: symbol species_3; initial 0. Singlet oxygen
- H2O2: symbol species_4; initial 0
- 6PPD: symbol species_5; initial 0

Reactions
1. id3c4d (biochemical reaction): hydroxy-6PPD + O3 => 6PPD-quinone + H2O2
2. id1a2b (biochemical reaction): 6PPD + O3 => hydroxy-6PPD + 1O2